Caption: Blocking mechanisms of interleukin-17 signaling in immune diseases.The addition of IL-6 + TGF-β or IL-6 + IL-1β + IL-23 to naïve mouse CD4+ T cells is required for T cells to upregulate RORγt and produce Th17 cytokines. IL-17 signaling can be achieved by blocking interleukin-17A (Secukinumab, Lxekizumab, and Nanakimab) and interleukin-17F (Bimekizumab) antibodies. IL-6 and TGF-β secreted by B cells are important inducers of Th17 cells. Antibodies targeting CD20 (Rituximab, Ofatumumab, Obinutuzumab, or Ocrelizumab) and CD19 (Inebilizumab) can lead to B-cell exhaustion and indirectly hinder the differentiation of Th17 cells. Inhibitors of IL-6R (Satralizumab), IL-1β (Canakinumab) or IL-23 (Uselkumab, Tildrakizumab, and Risankizumab), which indirectly target the IL-17 signaling pathway, can also affect Th17 cell differentiation. Blocking the infiltration of immune cells into the CNS can prevent autoimmune neuroinflammation. Natalizumab is an approved monoclonal antibody designed to specifically hinder this process by targeting VLA4/VCAM1, an integrin expressed on almost all immune cell subsets. DICAM and Integrin α3 are characteristically expressed on Th17 cells and bind to αvβ3 integrin and Laminin α5 on the blood‒brain barrier, respectively. Anti-DICAM and anti-αvβ3 integrin antibodies reduced the number of Th17 cells in the CNS. Created with BioRender.com. CD19: Cluster of differentiation 19; CD20: Cluster of differentiation 20; DICAM: dual immunoglobulin domain containing cell adhesion molecule; IL-1β: interleukin-1β; IL-6: interleukin-6; IL-17: interleukin-17; IL-17A: interleukin-17A; IL-17F: interleukin-17F; IL-17R: interleukin-17 receptor; IL-23: interleukin-23; TGF-β: tumor growth factor-β; Th0: helper T-cell 0; Th1: helper T-cell 1; Th17: helper T-cell 17; VICAM: vascular cell adhesion molecule 1; VLA4: very late antigen 4
Paper: Interleukin-17 family in health and immune diseases: From origin to clinical implications. Guozhen Deng, et al. Neural Regen Res. 2026 May;21(5). PMC12694644, F6
Pathway figure: Blocking mechanisms of interleukin-17 signaling in immune diseases
